Ceftolozane sulfate (JAN/USAN)
KEGG drug D10098

[Properties]
* Formula: C23H31N12O8S2. HSO4
* Exact mass: 764.1425
* Mol weight: 764.78

[Efficacy]
* Antibacterial, Cell wall biosynthesis inhibitor

[Targets]
* penicillin binding protein

[Pathways of the targets]
* Peptidoglycan biosynthesis (ko00550)

[Class]
* Antibacterial
* DG01710  beta-Lactam antibiotic
* DG01714  Cephalosporin skeleton group
* DG01488  Cephem
* DG01804  Oxyimino beta-lactam

[Classification]
* Drug groups > Antibacterial > DG01710  beta-Lactam antibiotic > DG01714  Cephalosporin skeleton group > DG01488  Cephem > DG01210  Ceftolozane
* Drug groups > Antibacterial > DG01804  Oxyimino beta-lactam > DG01210  Ceftolozane
* Antimicrobials > Antibacterials > Cell wall biosynthesis inhibitor, beta-lactam > Other cephalosporin

[Comment]
* beta-Lactam, Cephalosporin
* Chemical structure group: DG01210
* Product (mixture): D10577<JP/US>

[Cross-references]
* CAS: 936111-69-2
* PubChem: 135626816
* LigandBox: D10098
